*Transport, Nuclear in Trypanosoma cruzi Dm28c
Subsystem of iIS312_Trypomastigote, a genome-scale metabolic model of Trypanosoma cruzi Dm28c. It holds 14 reactions.

reaction | equation | compartment | EC | gene rule | PMID
DCTPtn: DCTP diffusion in nucleus | DCTP [cytosol] <-> DCTP [nucleus] | several | - | - | -
IDPtn: IDP nuclear transport | IDP [cytosol] <-> IDP [nucleus] | several | - | - | -
ITPtn: ITP nuclear transport | ITP [cytosol] <-> ITP [nucleus] | several | - | - | -
CMPtn: CMP transport, diffusion, nucleus | CMP [cytosol] <-> CMP [nucleus] | several | - | - | -
UDPtn: Udp intracellular transport, nucleus | UDP [cytosol] <-> UDP [nucleus] | several | - | - | -
DTDPtn: DTDP nuclear transport | DTDP [cytosol] <-> DTDP [nucleus] | several | - | - | -
DTTPtn: DTTP diffusion in nucleus | DTTP [cytosol] <-> DTTP [nucleus] | several | - | - | -
TRPDRDtn: TRPDRD nuclear transport | Reduced tryparedoxin [cytosol] <-> Reduced tryparedoxin [nucleus] | several | - | - | -
TRPDOXtn: TRPDOX nuclear transport | Oxidized tryparedoxin [cytosol] <-> Oxidized tryparedoxin [nucleus] | several | - | - | -
DUMPtn: DUMP nuclear transport | DUMP [cytosol] <-> DUMP [nucleus] | several | - | - | -
DIDPtn: DIDP nuclear transport | DIDP; 2'-deoxyinosine-5'-diphosphate(3-) [cytosol] <-> DIDP; 2'-deoxyinosine-5'-diphosphate(3-) [nucleus] | several | - | - | -
DITPtn: DITP nuclear transport | DITP(4-) [cytosol] <-> DITP(4-) [nucleus] | several | - | - | -
GTPtn: GTP diffusion in nucleus | GTP [cytosol] <-> GTP [nucleus] | several | - | - | -
DGTPtn: DGTP diffusion in nucleus | DGTP [cytosol] <-> DGTP [nucleus] | several | - | - | -